Sesquiterpene lactone biosynthetic pathways in Asteraceae
Biochemical Conservation and Evolution of Germacrene A Oxidase in Asteraceae. Don Trinh Nguyen, et al. J Biol Chem. 2010 May 28;285(22):16588-16598. PMC2878029, F1

Sesquiterpene lactone biosynthetic pathways in Asteraceae. Left, the proposed biosynthetic pathway of general sesquiterpene lactones in Asteraceae is shown. Right, the artemisinic acid biosynthetic pathway in A. annua is shown. FPP, farnesyl diphosphate.
